Organism: Chromohalobacter israelensis (strain ATCC BAA-138 / DSM 3043 / CIP 106854 / NCIMB 13768 / 1H11) (Chromohalobacter salexigens)

Member: Phosphate acyltransferase, gene plsX (Csal_1599), UniProt Q1QX56, EC 2.3.1.274
  a fatty acyl-[ACP] + phosphate = an acyl phosphate + holo-[ACP] [RHEA:42292]
  Location: Cytoplasm
  Evidence for the pathway: by sequence model
Member: Glycerol-3-phosphate acyltransferase, gene plsY (Csal_0972), UniProt Q1QYX9, EC 2.3.1.275
  an acyl phosphate + sn-glycerol 3-phosphate = a 1-acyl-sn-glycero-3-phosphate + phosphate [RHEA:34075]
  Location: Cell inner membrane; Multi-pass membrane protein
  Function: Catalyzes the transfer of an acyl group from acyl-phosphate (acyl-PO(4)) to glycerol-3-phosphate (G3P) to form lysophosphatidic acid (LPA). This enzyme utilizes acyl-phosphate as fatty acyl donor, but not acyl-CoA or acyl-ACP.
  Evidence for the pathway: by sequence model

Pathway: phospholipid metabolism (lipid metabolism) in Chromohalobacter israelensis (strain ATCC BAA-138 / DSM 3043 / CIP 106854 / NCIMB 13768 / 1H11) (Chromohalobacter salexigens).
